A KEGG ortholog group

## Functional classification
  KEGG Orthology (KO) > Brite Hierarchies > Protein families: genetic information processing > Translation factors
  Translation factors > Prokaryotic type > Release factors

Name of this ortholog: ribosome-associated protein
KEGG ortholog K15034
Symbol: yaeJ

## Genes in model organisms
  Escherichia coli K-12 MG1655: arfB
  Pseudomonas aeruginosa PAO1: PA0868
  Synechocystis sp. PCC 6803: slr5115

## Cross-references
  COG: COG1186

## References
  Handa Y et al. YaeJ is a novel ribosome-associated protein in Escherichia coli that can hydrolyze peptidyl-tRNA on stalled ribosomes. Nucleic Acids Res 39:1739-48 (2011) PMID:21051357
  Chadani Y et al. Escherichia coli YaeJ protein mediates a novel ribosome-rescue pathway distinct from SsrA- and ArfA-mediated pathways. Mol Microbiol 80:772-85 (2011) PMID:21418110
